Organism: Pseudomonas aeruginosa PAO1
Location: Extracellular
General function: transport, carbon utilization, cellular catabolic process

Protein: protein activator (pra, PA4590)